Bex6 (MGI:MGI:3588247)
GO-CAM causal activity model. Organism: Mus musculus.

Other statements:
- Bex6 (located in cytoplasm) [PMID 15958283]